MNXR105155: Urea transport via ABC system (periplasm)

Reaction: urea (MNXM117) [side 1] + H(+) (MNXM1) [side 1] + ADP (MNXM40333) [side 1] + phosphate (MNXM9) [side 1] = urea (MNXM117) [side 2] + ATP (MNXM3) [side 1] + H2O (WATER) [side 1]
Mass and charge balanced. Transport between compartments.
Compounds:
- urea (MNXM117; chebi:16199), CH4N2O, charge 0, SMILES [H]N([H])C(=O)N([H])[H]
- H(+) (MNXM1; mnx:PROTON), H, charge 1, SMILES [H+]
- ADP (MNXM40333; chebi:456216), C10H12N5O10P2, charge -3, SMILES NC1=NC=NC2=C1N=CN2[C@@H]1O[C@H](COP(=O)([O-])OP(=O)([O-])[O-])[C@@H](O)[C@H]1O
- phosphate (MNXM9; chebi:43474), HO4P, charge -2, SMILES [H]OP(=O)([O-])[O-]
- ATP (MNXM3; chebi:30616), C10H12N5O13P3, charge -4, SMILES NC1=NC=NC2=C1N=CN2[C@@H]1O[C@H](COP(=O)([O-])OP(=O)([O-])OP(=O)([O-])[O-])[C@@H](O)[C@H]1O
- H2O (WATER; mnx:WATER), H2O, charge 0, SMILES [H]O[H]
EC numbers: 7.6.2

The same reaction in each source database:
- BiGG UREAabcpp (Urea transport via ABC system (periplasm)): ADP C10H12N5O10P2 [cytosol] + H+ [cytosol] + Phosphate [cytosol] + Urea CH4N2O [cytosol] = ATP C10H12N5O13P3 [cytosol] + H2O H2O [cytosol] + Urea CH4N2O [periplasm]
- MetaCyc RXN2PN3-13: ATP [inside] + urea [outside] + H2O [inside] => ADP [inside] + urea [inside] + phosphate [inside] + H+ [inside]
- ModelSEED rxn05157 (Urea-ABC transport): H2O [inside] + ATP [inside] + Urea [outside] = ADP [inside] + Phosphate [inside] + H+ [inside] + Urea [inside]
